MNXR190298: acceptor:3,3',5'-triiodo-L-thyronine oxidoreductase (iodinating)

Reaction: 3,3',5'-triiodo-L-thyronine (MNXM1102093) + iodide (MNXM1371248) + A (MNXM35) = AH2 (MNXM1102421) + L-thyroxine (MNXM726865)
Not balanced or not checked.
EC numbers: 1.97.1.11 (Transferred entry: 1.21.99.3)

The same reaction in each source database:
- ModelSEED rxn15663 (acceptor:3,3',5'-triiodo-L-thyronine oxidoreductase (iodinating); R07230): H+ + I- + A + 3,3',5'-Triiodo-L-thyronine = T4 + AH2
